Organism: Homo sapiens

Regulation collected from pathway and interaction resources:
- ADRM1+PSMA1+PSMA2+PSMA3+PSMA4+PSMA5+PSMA6+PSMA7+PSMB1+PSMB2+PSMB3+PSMB4+PSMB5+PSMB6+PSMB7+PSMC1+PSMC2+PSMC3+PSMC4+PSMC5+PSMC6+PSMD1+PSMD11+PSMD12+PSMD13+PSMD14+PSMD2+PSMD3+PSMD4+PSMD6+PSMD7+PSMD8+SEM1 complex inhibits [this complex] [SIGNOR; PMID 15571818]

Target: LF2+UBC
Identifier: complex of P0C725_P0CG48